Protein lipoylation via endogenous pathway in Shigella flexneri

Class: Protein modification

Sub-pathway: protein N(6)-(lipoyl)lysine from octanoyl-[acyl-carrier-protein]
Step 1 of 2: Octanoyltransferase, gene lipB (SF0651), UniProt Q7UDD0, EC 2.3.1.181
  octanoyl-[ACP] + L-lysyl-[protein] = N(6)-octanoyl-L-lysyl-[protein] + holo-[ACP] + H(+) [RHEA:17665]
  Location: Cytoplasm
  Function: Catalyzes the transfer of endogenously produced octanoic acid from octanoyl-acyl-carrier-protein onto the lipoyl domains of lipoate-dependent enzymes. Lipoyl-ACP can also act as a substrate although octanoyl-ACP is likely to be the physiological substrate.
  Evidence for the pathway: by sequence model
Step 2 of 2: Lipoyl synthase, gene lipA (SF0653), UniProt P60719, EC 2.8.1.8
  [[Fe-S] cluster scaffold protein carrying a second [4Fe-4S](2+) cluster] + N(6)-octanoyl-L-lysyl-[protein] + 2 oxidized [2Fe-2S]-[ferredoxin] + 2 S-adenosyl-L-methionine + 4 H(+) = [[Fe-S] cluster scaffold protein] + N(6)-[(R)-dihydrolipoyl]-L-lysyl-[protein] + 4 Fe(3+) + 2 hydrogen sulfide + 2 5'-deoxyadenosine + 2 L-methionine + 2 reduced [2Fe-2S]-[ferredoxin] [RHEA:16585]
  Cofactors: [4Fe-4S] cluster
  Location: Cytoplasm
  Function: Catalyzes the radical-mediated insertion of two sulfur atoms into the C-6 and C-8 positions of the octanoyl moiety bound to the lipoyl domains of lipoate-dependent enzymes, thereby converting the octanoylated domains into lipoylated derivatives.
  Evidence for the pathway: by sequence model
